Organism: Arabidopsis thaliana
Source: PlantGSEA

Genes (15):
PRS AT1G77200 MAPKKK7 DWF4 CAT5 CLE17 HB51 AT2G28680 sks10 PSY1 MTP11 CLE10 AT2G17940 AT2G22760 TAA1

Gene list: LEAF_MARGIN
PO:0020128 leaf margin
Authors: TAIR workers
Collection: PO
